vgic
Organism: Homo sapiens
Source: scConnect, type

Members (144):
CACNA1A, CACNA1B, CACNA1C, CACNA1D, CACNA1E, CACNA1F, CACNA1G, CACNA1H, CACNA1I, CACNA1S, CATSPER1, CATSPER2, CATSPER3, CATSPER4, CNGA1, CNGA2, CNGA3, CNGA4, CNGB1, CNGB3, HCN1, HCN2, HCN3, HCN4, HVCN1, KCNA1, KCNA10, KCNA2, KCNA3, KCNA4, KCNA5, KCNA6, KCNA7, KCNB1, KCNB2, KCNC1, KCNC2, KCNC3, KCNC4, KCND1, KCND2, KCND3, KCNF1, KCNG1, KCNG2, KCNG3, KCNG4, KCNH1, KCNH2, KCNH3
KCNH4, KCNH5, KCNH6, KCNH7, KCNH8, KCNJ1, KCNJ10, KCNJ11, KCNJ12, KCNJ13, KCNJ14, KCNJ15, KCNJ16, KCNJ2, KCNJ3, KCNJ4, KCNJ5, KCNJ6, KCNJ8, KCNJ9, KCNK1, KCNK10, KCNK12, KCNK13, KCNK15, KCNK16, KCNK17, KCNK18, KCNK2, KCNK3, KCNK4, KCNK5, KCNK6, KCNK7, KCNK9, KCNMA1, KCNN1, KCNN2, KCNN3, KCNN4, KCNQ1, KCNQ2, KCNQ3, KCNQ4, KCNQ5, KCNS1, KCNS2, KCNS3, KCNT1, KCNT2
KCNU1, KCNV1, KCNV2, MCOLN1, MCOLN2, MCOLN3, PKD2, PKD2L1, PKD2L2, RYR1, RYR2, RYR3, SCN10A, SCN11A, SCN1A, SCN2A, SCN3A, SCN4A, SCN5A, SCN8A, SCN9A, TPCN1, TPCN2, TRPA1, TRPC1, TRPC3, TRPC4, TRPC5, TRPC6, TRPC7, TRPM1, TRPM2, TRPM3, TRPM4, TRPM5, TRPM6, TRPM7, TRPM8, TRPV1, TRPV2, TRPV3, TRPV4, TRPV5, TRPV6